Pathway figure: A proposed salt-responsive regulatory mechanism of ICL that can shift energy metabolism from the TCA cycle to the glyoxylate cycle during salt stress
Paper: Isocitrate lyase plays important roles in plant salt tolerance. Worawat Yuenyong, et al. BMC Plant Biol. 2019;19:472. PMC6833277, F9
Automatic matches of the figure's words to Homo sapiens gene names (unchecked): KRIT1

Caption: A proposed salt-responsive regulatory mechanism of ICL that can shift energy metabolism from the TCA cycle to the glyoxylate cycle during salt stress. Salt stress in conjunction with CaM induces expression of aconitase, isocitrate lyase and malate synthase genes []. In the glyoxylate cycle, ICL generates one NADH from catalyzing malate to oxaloacetate and one FADH2 by catalyzing succinate to fumarate bypassing the two decarboxylation steps of the TCA cycle. Two steps of the glyoxylate cycle use the acetyl unit from acetyl-CoA, namely, conversion of glyoxylate to malate and the subsequent conversion of oxaloacetate to citrate. Under salt stress, pyruvate dehydrogenase and 2-oxoglutarate dehydrogenase complex are inhibited []. The respiratory metabolism was previously proposed to be shifted to the GABA shunt pathway to provide alternative carbon source []. Because the pyruvate dehydrogenase complex is sensitive to salt stress, pyruvate might instead be fluxed to pyruvate carboxylase to generate oxaloacetate. Additionally, as 2-oxoglutarate dehydrogenase complex is inhibited under salt stress, the disrupted TCA cycle could lead to metabolite flux into the glyoxylate cycle to bypass the salt-inhibited enzymes
